Caption: de no biosynthetic pathway of salicin in E. coli. Single arrows represent one-step conversion, double arrows represent multi-step conversion, red lines or X indicates gene deletion or elimination of feedback inhibition in E. coli, and enzymes overexpressed in the pathway are shown in blue text. Abbreviations: G6P, glucose 6-phosphate; G1P, glucose 1-phosphate; G3P, glyceraldehyde 3-phosphate; F6P, fructose 6- phosphate; PEP, phosphoenolpyruvate; E4P, erythrose 4-phosphate; PYR, pyruvate; DAHP, 3-deoxy-arabino-heptulonate-7-phosphate; CHA, chorismic acid; Phe: phenylalanine; Ugd, UDP-glucose 6-dehydrogenase; GalE, UDP-glucose 4-epimerase; GalT, galactose-1-phosphate uridylyltransferase; PykA, pyruvate kinase II; PykF, pyruvate kinase I; PpsA, phosphoenolpyruvate synthase; TktA, E. coli endogenous transketolase 1; AroG DAHP synthase; SAS, salicylate synthase; CAR, carboxylic acid reductase; Sfp, phosphopantetheinyl transferase; and UGT, UDP-glycosyltransferases.
Paper: Metabolic Engineering of Escherichia coli for High-Level Production of Salicin. Mengqi Zhang, et al. ACS Omega. 2022 Sep 20;7(37):33147-33155. PMC9494424, F1
Pathway figure: Metabolic Engineering of Escherichia coli for High-Level Production of Salicin
